MNXR147046: Fructose-bisphosphatase

Reaction: beta-D-fructose 6-phosphate + phosphate = beta-D-fructose 1,6-bisphosphate + H2O
Mass and charge balanced.
Compounds:
- beta-D-fructose 6-phosphate (MNXM1107898; chebi:57634), C6H11O9P, charge -2, SMILES O=P([O-])([O-])OC[C@H]1O[C@](O)(CO)[C@@H](O)[C@@H]1O
- phosphate (MNXM9; chebi:43474), HO4P, charge -2, SMILES [H]OP(=O)([O-])[O-]
- beta-D-fructose 1,6-bisphosphate (MNXM1364229; chebi:32966), C6H10O12P2, charge -4, SMILES O=P([O-])([O-])OC[C@H]1O[C@](O)(COP(=O)([O-])[O-])[C@@H](O)[C@@H]1O
- H2O (WATER; mnx:WATER), H2O, charge 0, SMILES [H]O[H]
EC numbers: 3.1.3.11 (fructose-bisphosphatase)

The same reaction in each source database:
- BiGG FBP (Fructose-bisphosphatase): D-Fructose 6-phosphate + Phosphate = D-Fructose 1,6-bisphosphate + H2O H2O
- BiGG FBP_h (Beta-D-Fructose 1,6-bisphosphate 1-phosphohydrolase, chloroplast): Phosphate + D-Fructose 6-phosphate = H2O H2O + D-Fructose 1,6-bisphosphate
- BiGG FBPg (Fructosebisphosphatase,glycosomal): Phosphate + D-Fructose 6-phosphate = H2O H2O + D-Fructose 1,6-bisphosphate
- KEGG R00762 (D-fructose-1,6-bisphosphate 1-phosphohydrolase): D-Fructose 1,6-bisphosphate + H2O <=> D-Fructose 6-phosphate + Orthophosphate
- KEGG R04780 (beta-D-fructose 1,6-bisphosphate 1-phosphohydrolase): beta-D-Fructose 1,6-bisphosphate + H2O <=> beta-D-Fructose 6-phosphate + Orthophosphate
- MetaCyc F16BDEPHOS-RXN: beta-D-fructofuranose 1,6-bisphosphate + H2O => beta-D-fructofuranose 6-phosphate + phosphate
- Rhea 11064: beta-D-fructose 1,6-bisphosphate + H2O = beta-D-fructose 6-phosphate + phosphate
- SABIO-RK 2084: H2O + D-Fructose 1,6-bisphosphate = beta-D-Fructose 6-phosphate + Phosphate
- ModelSEED rxn00549 (D-Fructose-1,6-bisphosphate 1-phosphohydrolase; R00762; fructose-1,6-bisphosphatase; fructose-1,6-bisphosphatase, putative / D-fructose-1,6-bisphosphate 1-phosphohydrolase, putative / FBPase, putative; fructose-bisphosphatase): H2O + D-fructose-1,6-bisphosphate = Phosphate + D-fructose-6-phosphate
- ModelSEED rxn15494 (beta-D-Fructose 1,6-bisphosphate 1-phosphohydrolase; D-fructose 1,6-diphosphatase; D-fructose-1,6-bisphosphate 1-phosphohydrolase; D-fructose-1,6-bisphosphate phosphatase; FBPase; R04780; fructose 1,6-bisphosphatase; fructose 1,6-bisphosphate 1-phosphatase; fructose 1,6-bisphosphate phosphatase; fructose 1,6-diphosphatase; fructose 1,6-diphosphate phosphatase; fructose bisphosphate phosphatase; fructose diphosphatase; fructose diphosphate phosphatase; fructose-bisphosphatase; hexose bisphosphatase; hexose diphosphatase): H2O + beta-D-Fructose 1,6-bisphosphate = Phosphate + beta-D-Fructose 6-phosphate
- ModelSEED rxn19684 (hexose diphosphatase; D-fructose 1,6-diphosphatase; D-fructose-1,6-bisphosphate 1-phosphohydrolase; D-fructose-1,6-bisphosphate phosphatase; F16BDEPHOS-RXN.d; FBPase; beta-D-Fructose 1,6-bisphosphate 1-phosphohydrolase; fructose 1,6-bisphosphatase; fructose 1,6-bisphosphate 1-phosphatase; fructose 1,6-bisphosphate phosphatase; fructose 1,6-diphosphatase; fructose 1,6-diphosphate phosphatase; fructose bisphosphate phosphatase; fructose diphosphatase; fructose diphosphate phosphatase; fructose-bisphosphatase; hexose bisphosphatase): H2O + beta-D-Fructose 1,6-bisphosphate = Phosphate + beta-D-Fructose 6-phosphate
- ModelSEED rxn19685 (hexose diphosphatase; D-fructose 1,6-diphosphatase; D-fructose-1,6-bisphosphate 1-phosphohydrolase; D-fructose-1,6-bisphosphate phosphatase; F16BDEPHOS-RXN.n; FBPase; beta-D-Fructose 1,6-bisphosphate 1-phosphohydrolase; fructose 1,6-bisphosphatase; fructose 1,6-bisphosphate 1-phosphatase; fructose 1,6-bisphosphate phosphatase; fructose 1,6-diphosphatase; fructose 1,6-diphosphate phosphatase; fructose bisphosphate phosphatase; fructose diphosphatase; fructose diphosphate phosphatase; fructose-bisphosphatase; hexose bisphosphatase): H2O + beta-D-Fructose 1,6-bisphosphate = Phosphate + beta-D-Fructose 6-phosphate
- ModelSEED rxn30665 (F16BDEPHOS-RXN; D-fructose 1,6-diphosphatase; D-fructose-1,6-bisphosphate 1-phosphohydrolase; D-fructose-1,6-bisphosphate phosphatase; FBPase; beta-D-Fructose 1,6-bisphosphate 1-phosphohydrolase; fructose 1,6-bisphosphatase; fructose 1,6-bisphosphate 1-phosphatase; fructose 1,6-bisphosphate phosphatase; fructose 1,6-diphosphatase; fructose 1,6-diphosphate phosphatase; fructose bisphosphate phosphatase; fructose diphosphatase; fructose diphosphate phosphatase; fructose-bisphosphatase; hexose bisphosphatase; hexose diphosphatase; reac_318): H2O + beta-D-Fructose 1,6-bisphosphate = Phosphate + beta-D-Fructose 6-phosphate
- ModelSEED rxn31218 (fructose-1,6-bisphosphatase, putative / D-fructose-1,6-bisphosphate 1-phosphohydrolase, putative / FBPase, putative; D-Fructose-1,6-bisphosphate 1-phosphohydrolase; R_R00762_p; fructose-1,6-bisphosphatase; fructose-bisphosphatase): H2O + D-fructose-1,6-bisphosphate = Phosphate + D-fructose-6-phosphate
- ModelSEED rxn33589 (Fructose-bisphosphatase; rxn284_p): H2O + beta-D-Fructose 1,6-bisphosphate = Phosphate + D-fructose-6-phosphate
- ModelSEED rxn33591 (Fructose-bisphosphatase; rxn284_m): H2O + beta-D-Fructose 1,6-bisphosphate = Phosphate + D-fructose-6-phosphate
